Thermodynamics of the reactions of mannose-1-phosphate guanylyltransferase (EC 2.7.7.13), NIST TECRDB

GTP(aq) + D-mannose 1-phosphate(aq) = GDPmannose(aq) + pyrophosphate(aq)
  Preiss J.; Wood E.; J. Biol. Chem.; 239 3119 (1964). Method: paper chromatography and chemical analysis. Buffer: Tris (0.06 mol dm-3) + HCl.
  - K' 2.5, T 310.15 K, pH 8.26, rating B